ZNF268 protein (gene ZNF268, UniProt A4IFT8, BMDBP01672)

Organism: Bos taurus
Type: enzyme
General function: Involved in nucleic acid binding

Associated metabolites
trans-Aconitic acid